Pathway figure: Differential dependency network presented over the apoptosis pathway
Paper: Knowledge-fused differential dependency network models for detecting significant rewiring in biological networks. Ye Tian, et al. BMC Syst Biol. 2014;8:87-87. PMC4131167, F7
Possible Homo sapiens genes, matched automatically to the figure's text: FADD, TRADD, TRAF2, BID, LAP, IL3, ATM, BAD

Caption: Differential dependency network presented over the KEGG apoptosis pathway. Recurrent breast cancers (featured by red edges) showed the imbalance between apoptosis and survival with only one route into the cell through IL1B-induced inhibition of proapoptotic CASP3. Non-recurrent breast cancer had a cascade of signaling pathways inside the cell that provides the balance between apoptosis and survival.
